An enzyme

## Reaction
* 1,8-diazacyclotetradecane-2,9-dione + H2O = N-(6-aminohexanoyl)-6-aminohexanoate

## Reactions in KEGG
* 1,8-Diazacyclotetradecane-2,9-dione + H2O <=> N-(6-Aminohexanoyl)-6-aminohexanoate (R03448)

## Substrates
* 1,8-diazacyclotetradecane-2,9-dione; H2O

## Products
* N-(6-aminohexanoyl)-6-aminohexanoate

## Pathways
* Caprolactam degradation (map00930)
* Microbial metabolism in diverse environments (map01120)

The enzyme described above: 6-aminohexanoate-cyclic-dimer hydrolase
EC 3.5.2.12
Class: Hydrolases > Acting on carbon-nitrogen bonds, other than peptide bonds > In cyclic amides
Systematic name: 1,8-diazacyclotetradecane-2,9-dione lactamhydrolase

## Comment
* The cyclic dimer of 6-aminohexanoate is converted to the linear dimer.

## Orthologs
* 6-aminohexanoate-cyclic-dimer hydrolase (nylA, K01471)

## History
* EC 3.5.2.12 created 1983

## References
* Kinoshita S et al. 6-Aminohexanoic acid cyclic dimer hydrolase. A new cyclic amide hydrolase produced by Achromobacter guttatus KI74. Eur J Biochem 80:489-95 (1977) PMID:923591
